Organism: Mus musculus

Receptors in cell-cell communication lists:
1. Nr3c1 (Glucocorticoid receptor): listed by MEBOCOST; metabolite nuclear receptor; PMID 20615454
2. Nr3c2 (Mineralocorticoid receptor): listed by MEBOCOST; metabolite nuclear receptor

Ligand: Corticosterone